VAS1 (SGD:S000003326)
GO-CAM causal activity model. Organism: Saccharomyces cerevisiae S288C.

Annotated activities:
- VAS1 has no recorded biological process [GO_REF:0000015]
- VAS1 has valine-tRNA ligase activity [PMID 782885]
Other statements:
- VAS1 (located in cytoplasm) [PMID 3275649]
- VAS1 (located in mitochondrion) [PMID 14576278]
- VAS1 (located in mitochondrion) [PMID 16823961]
- VAS1 (located in mitochondrion) [PMID 24769239]
- VAS1 (located in mitochondrion) [PMID 3275649]